Enzyme: peptidyl-tRNA hydrolase
EC 3.1.1.29
Class: Hydrolases > Acting on ester bonds > Carboxylic-ester hydrolases
Systematic name: peptidyl-tRNA peptidylhydrolase
Also called: aminoacyl-transfer ribonucleate hydrolase; N-substituted aminoacyl transfer RNA hydrolase; aminoacyl-tRNA hydrolase; PTH1 (gene name); PTH2 (gene name); pth (gene name); spoVC (gene name); PTRH1 (gene name); PTRH2 (gene name)

Reaction
N-substituted aminoacyl-tRNA + H2O = N-substituted amino acid + tRNA

Reactions in KEGG
N-Substituted aminoacyl-tRNA + H2O <=> N-Substituted amino acid + tRNA (R04238)

Substrates
N-substituted aminoacyl-tRNA; H2O

Products
N-substituted amino acid; tRNA

Comment
The enzyme acts on premature protein synthesis products that dissociate from stalled ribosomes, cleaving the peptidyl chains and restoring functionality to the tRNA. In most organisms mutants with limited Pth activity accumulate peptidyl-tRNAs, reducing the availability of uncharged tRNAs below the limit that is necessary for protein synthesis and impairing cell growth. Two distinct classes of the enzyme, Pth and Pth2, have been identified. While most enzymes can recognize and cleave N-acylated aminoacyl-tRNAs, they are not able to act on N-formyl-methionyl-tRNA.

Orthologs
peptidyl-tRNA hydrolase, PTH2 family (PTH2, PTRH2, K04794): human PTRH2; budding yeast PTH2; Arabidopsis AT3G03010, AT4G32900, AT5G16870
peptidyl-tRNA hydrolase, PTH1 family (PTH1, PTRH1, K01056): human PTRH1; budding yeast PTH1; Arabidopsis AT1G18440, AT5G16140, AT5G19830, AT5G38290; E. coli pth
peptidyl-tRNA hydrolase ICT1 (large subunit ribosomal protein L58) (MRPL58, ICT1, K15033): human MRPL58; budding yeast PTH4; Arabidopsis AT1G62850
peptidyl-tRNA hydrolase PTRHD1 (PTRHD1, K05969): human PTRHD1; Arabidopsis AT5G10700

History
EC 3.1.1.29 created 1972, modified 2023

References
Cuzin F et al. Enzymatic hydrolysis of N-substituted aminoacyl-tRNA. Proc Natl Acad Sci U S A 58:2079-86 (1967) PMID:4866985
Kossel H and RajBhandary UL. Studies on polynucleotides. LXXXVI. Enzymic hydrolysis of N-acylaminoacyl-transfer RNA. J Mol Biol 35:539-60 (1968) PMID:4877004
Jost JP and Bock RM. Enzymatic hydrolysis of N-substituted aminoacyl transfer ribonucleic acid in yeast. J Biol Chem 244:5866-73 (1969) PMID:4981785
Menninger JR. Accumulation of peptidyl tRNA is lethal to Escherichia coli. J Bacteriol 137:694-6 (1979) PMID:368041
Dutka S et al. Role of the 1-72 base pair in tRNAs for the activity of Escherichia coli peptidyl-tRNA hydrolase. Nucleic Acids Res 21:4025-30 (1993) PMID:7690473
Menez J et al. Peptidyl-tRNA hydrolase in Bacillus subtilis, encoded by spoVC, is essential to vegetative growth, whereas the homologous enzyme in Saccharomyces cerevisiae is dispensable. Mol Microbiol 45:123-9 (2002) PMID:12100553
Rosas-Sandoval G et al. Orthologs of a novel archaeal and of the bacterial peptidyl-tRNA hydrolase are nonessential in yeast. Proc Natl Acad Sci U S A 99:16707-12 (2002) PMID:12475929
De Pereda JM et al. Crystal structure of a human peptidyl-tRNA hydrolase reveals a new fold and suggests basis for a bifunctional activity. J Biol Chem 279:8111-5 (2004) PMID:14660562
